MNXR199700: reaction in the MetaNetX namespace

Reaction: a [protein]-3-O-(L-glutamyl)-L-threonine (MNXM1563077) = a [protein]-dehydrobutyrine (MNXM1563079) + H(+) (MNXM1) + L-glutamate (MNXM741173)
Mass and charge balanced.

The same reaction in each source database:
- MetaCyc RXN-22992: a [protein]-3-O-(L-glutamyl)-L-threonine => a [protein]-dehydrobutyrine + L-glutamate + H+
